Organism: Bos taurus
Type: enzyme
General function: Inorganic ion transport and metabolism

## Associated metabolites
Sodium

Protein: Solute carrier family 13 (Sodium/sulfate symporters), member 4 (gene SLC13A4, UniProt Q08E60, BMDBP02274)